4-chloro-L-lysine,hydrogen-donor:oxygen oxidoreductase
KEGG reaction R12408

[Equation]
4-Chloro-L-lysine + Reduced acceptor + Oxygen <=> 2-Amino-4-chloro-4-pentenoic acid + Acceptor + Formaldehyde + Ammonia + H2O

[Compounds]
- H2O (C00001, H2O)
- Oxygen (C00007, O2)
- Ammonia (C00014, NH3)
- Acceptor (C00028)
- Reduced acceptor (C00030)
- Formaldehyde (C00067, CH2O)
- 2-Amino-4-chloro-4-pentenoic acid (C04075, C5H8ClNO2)
- 4-Chloro-L-lysine (C22137, C6H13ClN2O2)

[Substrate-product pairs]
- 2-Amino-4-chloro-4-pentenoic acid / 4-Chloro-L-lysine (RC03538)

[Pathways]
- Biosynthesis of various other secondary metabolites (map00997)
- Metabolic pathways (map01100)
- Biosynthesis of secondary metabolites (map01110)

[Modules]
- Ethynylserine biosynthesis, lysine => ethynylserine (M00906)

[Enzymes]
- (EC 1.14.99.-)

[Orthologs]
- 4-chloro-allylglycine synthase (besC, K23670)

[Cross-references]
- RHEA: 59891
